biotin-carboxyl carrier protein assembly

Organism: Arabidopsis thaliana
Source: AraCyc 15.0

Identifier: PWY0-1264
Synonyms: BCCP assembly
Pathway class: Fatty Acid and Lipid Biosynthesis
Evidence: experimental
References: PMID 9414551, 1546135, 9874227

Summary:
General Background

Biotin-dependent carboxylases constitute a group of enzymes with many common features in structure and mechanism. These enzymes have been identified in prokaryotic and eukaryotic organisms. Some members of this family include acetyl-CoA carboxylase, propionyl-CoA carboxylase, pyruvate decarboxylase and the Propionibacterium freudenreichii transcarboxylase [PMID 8366018]. These enzymes are involved in various metabolic reactions such as lipogenesis, gluconeogenesis, and amino acid metabolism. Another group of bioin-dependent enzymes are the decarboxylases mediating sodium transport [PMID 2896195] (for an example, see biotin-dependent malonate decarboxylase from Malonomonas rubra).

The different biotin-dependent enzymes have different architectures in different organisms. For example, eukaryotic acetyl-CoA carboxylases contain three functional modules in one large polypeptide (biotin carboxylase/biotin-carboxyl-carrier protein/carboxyltransferase), eukaryotic propionyl-CoA-carboxylases and bifunctional acetyl/propionyl-CoA carboxylases of Mycobacteria are composed of a coupled biotin carboxylase/biotin-carboxyl-carrier protein polypeptide and separate carboxyltransferase proteins, while all the subunits of E. coli acetyl-CoA carboxylase exist as single proteins [PMID 8102604, 7909542, 8772169].

About This Pathway

The enzyme acetyl-CoA carboxylase is one of the key enzymes in the biosynthesis of fatty acids (see superpathway of fatty acid biosynthesis initiation (E. coli)). The Escherichia coli K-12 enzyme complex is composed of two catalytic units and one carrier protein, encoded by four different genes. The catalytic units are biotin carboxylase (BC), a homodimer encoded by the accC gene, and acetyl-CoA carboxylase (ACCT), an α2β2 tetramer, encoded by the accA and accD genes. The carrier protein is the biotin carboxyl carrier protein (BCCP), a homodimer encoded by the accB gene.

The BCCP monomer is biotinylated by the enzyme biotin-[acetyl-CoA-carboxylase] ligase. Following dimerization of the biotinylated monomers, biotin carboxylase (BC) catalyzes the addition of CO2 to the carrier protein dimer, forming a carboxylated-biotinylated-BCCP (carboxy-BCCP). a carboxylated-biotinylated-BCCP in turn is the substrate for ACCT, which transfers the carboxy group to acetyl-CoA, resulting in the formation of malonyl-CoA and the regeneration of biotin carboxyl carrier protein (dimer). Both biotinylation and carboxylation of the carrier protein require ATP, while the last step, transfer of the carboxy group to acetyl-CoA, does not [PMID 15749055].

The pathway has been summarized by the EC reaction 6.4.1.2, as follows:

ATP + acetyl-CoA + bicarbonate → malonyl-CoA + phosphate + ADP + H+

Reaction steps:
1. a [biotin carboxyl-carrier protein] monomer + biotin + ATP => diphosphate + AMP + a biotinylated [BCCP monomer] + H+ (EC 6.3.4.15; BIOTINLIG-RXN)
   enzyme: biotin-[acetyl-CoA-carboxylase] ligase, encoded by AT1G37150.9, AT2G25710.1; evidence: computational
2. 2 biotinylated [BCCP monomer] => a biotinylated [BCCP dimer] (RXN-7101; spontaneous)
3. a biotinylated [BCCP dimer] + hydrogencarbonate + ATP => phosphate + a carboxylated-biotinylated [BCCP dimer] + ADP + H+ (EC 6.3.4.14; BIOTIN-CARBOXYL-RXN)
   enzyme: biotin carboxylase, encoded by AT1G36160.1, AT1G36180.1; evidence: computational
   enzyme: biotin carboxylase, encoded by AT5G35360.3; evidence: experimental, PMID 9414551
   follows step 4
4. ATP + acetyl-CoA + a carboxylated-biotinylated [BCCP dimer] + H2O => malonyl-CoA + a biotinylated [BCCP dimer] + ADP + phosphate + H+ (EC 6.4.1.2; RXN0-5055)
   no enzyme is linked to this step in the database

Genes (5): HCS2, HCS1, ACC1, ACC2, CAC2
